SORBS1
Type: protein
Organism: Homo sapiens
Identifier: Q9BX66
Protein name: Sorbin and SH3 domain-containing protein 1

Curated causal relations that act on it:
1. ABL1 (Tyrosine-protein kinase ABL1) up-regulates the activity of SORBS1 by phosphorylation at Tyr326 (Y-->S), Tyr632 (Y-->N), Tyr360 (Y-->K).
  Evidence (PMID 19891780; Homo sapiens): We have here identified Tyr360 in CAP as a major phosphorylation site by c-Abl, although Tyr 632 also might contribute since its substitution in combination with the Y360F mutation reduced the phosphorylation of CAP to a very low level. Y360 in CAP is the major phosphorylation site of c-Abl. Since Tyr326 was not a major c-Abl phosphorylation site, we sought to identify a putative other kinase that might be involved in the phosphorylation of Y326 in CAP.